Pathway figure: Hypothetical scheme of the proposed mechanisms contributing to the induction of tolerance by SIT
Paper: Allergen-specific subcutaneous immunotherapy in allergic asthma: immunologic mechanisms and improvement. Yousef A. Taher, et al. Libyan J Med. 2010;5:10.3402/ljm.v5i0.5303. PMC3071166, Fig. 3
Text mining of the figure suggests these Homo sapiens genes: IL10, CD79A, CD4, IL4, TREH, TFG, IL13

Caption: Hypothetical scheme of the proposed mechanisms contributing to the induction of tolerance by SIT. (A) Natural exposure to an allergen leads to activation of Th2 cells. (B) nTreg cells are generated in thymus, but can also develop from conventional CD4+ T-cells by specific condition or signals. nTreg cells induce IDO expression on dendritic cell (IDO+DC). This is partially mediated via the interaction of CTLA-4 expressed on nTreg and CD80 (B7) expressed on DC. (C) IDO catalyzes the initial and rate-limiting step of tryptophan degradation. (D) IDO expressing DC induces development of Treg after allergen IT by a mechanism at present not completely defined. (E) 1,25(OH)2D3 inhibits transcription factor NF-κB thereby inhibiting maturation of DC and resulting in tolerogenic DC, which direct the induction of Treg cells. Treg cells suppressed Th2 responses and effector cells by the release of immunoregulatory cytokines IL-10 and TGF-β. (F) The role of allergen-specific IgA is unclear. Dotted arrows represent immune response pathway to SIT; blocked lines represent inhibition.
